Target: ZNF436-AS1
Organism: Homo sapiens
Identifier: Q8NC38
Protein name: Putative uncharacterized protein ZNF436-AS1

Regulation collected from pathway and interaction resources:
1. AR (Androgen receptor) regulates transcription of ZNF436-AS1 [HTRIdb; PMID 20610535]